Reactions recorded in ECMDB (Escherichia coli K-12 MG1655)

3-oxo-cis-Δ9-hexadecenoyl-[acp]  + Hydrogen ion + NADPH => NADP + 3R-hydroxy cis Δ9-hexadecenoyl-[acp] (PW_R002772)
3-oxo-cis-vaccenoyl-[acp]  + Hydrogen ion + NADPH => NADP + (R)-3-hydroxy-cis-vaccenoyl-[acp] (PW_R002778)
3-oxoacyl-[acp]  + Hydrogen ion + NADPH => NADP + (3R)-3-hydroxyacyl-[acyl-carrier protein] (PW_R002787)
acetoacetyl-[acp] + Hydrogen ion + NADPH => NADP + (R)-3-hydroxybutanoyl-[acp] (PW_R002793)
3-oxo-hexanoyl-[acp]  + Hydrogen ion + NADPH => (R)-3-hydroxyhexanoyl-[acp] + NADP (PW_R002797)
3-oxo-octanoyl-[acp]  + Hydrogen ion + NADPH => NADP + (R)-3-hydroxyoctanoyl-[acp] (PW_R002801)
3-oxo-decanoyl-[acp]  + Hydrogen ion + NADPH => NADP + an (R)-3-hydroxydecanoyl-[acp] (PW_R002805)
3-oxo-dodecanoyl-[acp]  + Hydrogen ion + NADPH => NADP + (R)-3-hydroxydodecanoyl-[acp] (PW_R002809)
3-oxo-myristoyl-[acp]  + Hydrogen ion + NADPH => NADP + (3R)-3-hydroxymyristoyl-[acp] (PW_R002814)
3-oxo-palmitoyl-[acp]  + Hydrogen ion + NADPH => NADP + (R)-3-hydroxypalmitoyl-[acp] (PW_R002819)
3-oxo-cis-Δ5-dodecenoyl-[acp]  + Hydrogen ion + NADPH => NADP + a (3R)-hydroxy cis Δ5-dodecenoyl-[acp] (PW_R003394)
3-Hydroxyglutaryl-[acp] methyl ester => Water + Enoylglutaryl-[acp] methyl ester (PW_R002459)
3-Hydroxypimeloyl-[acp] methyl ester => an enoylpimeloyl-[acp] methyl ester + Water (PW_R002463)
a 3R-hydroxy cis Δ7-tetradecenoyl-[acp] => Water + trans-Δ3-cis-Δ7-tetradecenoyl-[acp] (PW_R002768)
3R-hydroxy cis Δ9-hexadecenoyl-[acp] => Water + trans-Δ3-cis-Δ9-hexadecenoyl-[acp] (PW_R002774)
(R)-3-hydroxy-cis-vaccenoyl-[acp] => Water + cis-vaccen-2-enoyl-[acp] (PW_R002779)
(3R)-3-hydroxyacyl-[acyl-carrier protein] => Water + trans-2-enoyl-[acyl-carrier protein] (PW_R002788)
2,3-Dihydrodipicolinic acid + Hydrogen ion + NADPH => NADP + Tetrahydrodipicolinate (R04199; PMID 21988831)
(R)-3-hydroxybutanoyl-[acp] => Water + crotonyl-[acp] (PW_R002794)
(R)-3-hydroxyhexanoyl-[acp] => Water + trans hex-2-enoyl-[acp] (PW_R002798)
an (R)-3-hydroxydecanoyl-[acp] => Water + a trans-Δ2-decenoyl-[acp] (PW_R002806)
(R)-3-hydroxydodecanoyl-[acp] => Water + trans dodec-2-enoyl-[acp] (PW_R002810)
(R)-3-hydroxypalmitoyl-[acp] => Water + trans hexadecenoyl-[acp] (PW_R002820)
a 3R-hydroxyglutaryl-[acp] methyl ester => Water + Enoylglutaryl-[acp] methyl ester (PW_R003391)
Glutaryl-[acp] methyl ester + NADP <= NADPH + Hydrogen ion + Enoylglutaryl-[acp] methyl ester (PW_R002460)
NADPH + Hydrogen ion + an enoylpimeloyl-[acp] methyl ester => NADP + a pimeloyl-[acp] methyl ester (PW_R002464)
trans-2-enoyl-[acyl-carrier protein] + Hydrogen ion + NADPH => NADP + 2,3,4-saturated fatty acyl-[acp] (PW_R002790)
a pimeloyl-[acp] methyl ester + Water => Methanol + a pimeloyl-[acp] (PW_R002465)
L-Carnitinyl-CoA <=> Crotonobetainyl-CoA + Water (PMID 22102590, 21988831)
Palmityl-CoA + L-Carnitine <=> L-Palmitoylcarnitine + Coenzyme A (PW_R002466)
(S)-3-Hydroxyhexadecanoyl-CoA <=> (2E)-Hexadecenoyl-CoA + Water (PW_R002467)
(S)-3-Hydroxytetradecanoyl-CoA <=> (2E)-Tetradecenoyl-CoA + Water (PW_R002470)
(S)-Hydroxydecanoyl-CoA <=> (2E)-Decenoyl-CoA + Water (PW_R002473)
(S)-Hydroxyoctanoyl-CoA <=> (2E)-Octenoyl-CoA + Water (PW_R002475)
(S)-Hydroxyhexanoyl-CoA <=> trans-2-Hexenoyl-CoA + Water (PW_R002478)
3-Hydroxybutyryl-CoA <=> Crotonoyl-CoA + Water (PW_R002481)
(S)-3-Hydroxydodecanoyl-CoA => (2E)-Tetradecenoyl-CoA + Water (PW_R002488)
(S)-3-Hydroxyhexadecanoyl-CoA + NAD <=> 3-Oxohexadecanoyl-CoA + NADH + Hydrogen ion (PW_R002468)
(S)-3-Hydroxytetradecanoyl-CoA + NAD <=> 3-Oxotetradecanoyl-CoA + NADH + Hydrogen ion (PW_R002471)
(S)-3-Hydroxydodecanoyl-CoA + NAD <=> 3-Oxododecanoyl-CoA + NADH + Hydrogen ion (PW_R002472)
(S)-Hydroxydecanoyl-CoA + NAD <=> 3-Oxodecanoyl-CoA + Hydrogen ion + NADH (PW_R002474)
(S)-Hydroxyoctanoyl-CoA + NAD <=> 3-Oxooctanoyl-CoA + Hydrogen ion + NADH (PW_R002476)
(S)-Hydroxyhexanoyl-CoA + NAD <=> 3-Oxohexanoyl-CoA + NADH + Hydrogen ion (PW_R002479)
3-Hydroxybutyryl-CoA + NAD <=> Acetoacetyl-CoA + NADH + Hydrogen ion (PW_R002484)
Coenzyme A + 7-Methyl-3-oxo-6-octenoyl-CoA => Acetyl-CoA + 5-Methylhex-4-enoyl-CoA (PW_R002503)
Coenzyme A + 5-Methyl-3-oxo-4-hexenoyl-CoA => Acetyl-CoA + 3-Methylcrotonyl-CoA (PW_R002507)
Palmitic acid + Adenosine triphosphate + Coenzyme A => Palmityl-CoA + Adenosine monophosphate + Pyrophosphate (PW_R002469)
NAD + 3-Hydroxy-5-methylhex-4-enoyl-CoA => NADH + Hydrogen ion + 5-Methyl-3-oxo-4-hexenoyl-CoA (PW_R002506)
(3S)-3-Hydroxyadipyl-CoA + NAD => 3-Oxoadipyl-CoA + NADH + Hydrogen ion (PW_R002511)
Adenosine triphosphate + Coenzyme A + Carnitine => ADP + L-Carnitinyl-CoA + Phosphate (PMID 21988831)
Hexanyl-CoA + electron-transfer flavoprotein => trans-2-Hexenoyl-CoA + Reduced electron-transfer flavoprotein (PW_R002477)
Butyryl-CoA + electron-transfer flavoprotein <=> Crotonoyl-CoA + Reduced electron-transfer flavoprotein (PW_R002480)
Palmityl-CoA + electron-transfer flavoprotein => (2E)-Hexadecenoyl-CoA + Reduced electron-transfer flavoprotein (PW_R002485)
Tetradecanoyl-CoA + electron-transfer flavoprotein => (2E)-Tetradecenoyl-CoA + Reduced electron-transfer flavoprotein (PW_R002486)
Lauroyl-CoA + electron-transfer flavoprotein => (2E)-Tetradecenoyl-CoA + Reduced electron-transfer flavoprotein (PW_R002487)
Decanoyl-CoA (n-C10:0CoA) + electron-transfer flavoprotein + Decanoyl-CoA (N-C10:0CoA) => (2E)-Decenoyl-CoA + Reduced electron-transfer flavoprotein (PW_R002489)
Octanoyl-CoA + electron-transfer flavoprotein => (2E)-Octenoyl-CoA + Reduced electron-transfer flavoprotein (PW_R002490)
2 Acetyl-CoA <=> Acetoacetyl-CoA + Coenzyme A (PW_R002482)
Glutaryl-CoA => Crotonoyl-CoA + Carbon dioxide (PW_R002483)
Adenosine triphosphate + Biotin => Biotinyl-5'-AMP + Pyrophosphate (PW_R002491)